# glycosyltransferase
KEGG ortholog K15965
Symbol: mtmGII
EC: 2.4.1.-

Reactions catalysed
  3A-Deolivosylpremithramycin B + dTDP-D-olivose <=> Premithramycin B + dTDP (R09352)

Pathways
  Biosynthesis of type II polyketide products (map01057)
  Metabolic pathways (map01100)
  Biosynthesis of secondary metabolites (map01110)

Modules
  Mithramycin biosynthesis, 4-demethylpremithramycinone => mithramycin (M00782)

Functional classification
  KEGG Orthology (KO) > Brite Hierarchies > Protein families: metabolism > Polyketide biosynthesis proteins
  Polyketide biosynthesis proteins > Polyketide tailoring proteins > Glycosyltransferase

Cross-references
  CAZy: GT1

References
  Nur-e-Alam M et al. Elucidation of the glycosylation sequence of mithramycin biosynthesis: isolation of 3A-deolivosylpremithramycin B and its conversion to premithramycin B by glycosyltransferase MtmGII. Chembiochem 6:632-6 (2005) doi:10.1002/cbic.200400309
  Fernandez E et al. Identification of two genes from Streptomyces argillaceus encoding glycosyltransferases involved in transfer of a disaccharide during biosynthesis of the antitumor drug mithramycin. J Bacteriol 180:4929-37 (1998) PMID:9733697
